Pathway: coenzyme A biosynthesis
Organism: Vesicomyosocius okutanii subsp. Calyptogena okutanii (strain HA)

Class: Cofactor biosynthesis

Sub-pathway: CoA from (R)-pantothenate
Step 4 of 5: Phosphopantetheine adenylyltransferase, gene coaD (COSY_0345), UniProt A5CX55, EC 2.7.7.3
  (R)-4'-phosphopantetheine + ATP + H(+) = 3'-dephospho-CoA + diphosphate [RHEA:19801]
  Cofactors: Mg(2+)
  Location: Cytoplasm
  Function: Reversibly transfers an adenylyl group from ATP to 4'-phosphopantetheine, yielding dephospho-CoA (dPCoA) and pyrophosphate.
  Evidence for the pathway: by sequence model
